Tk
Organism: Drosophila melanogaster
Protein name: Tachykinins

Receptors in cell-cell communication lists:
1. TkR86C (Tachykinin-like peptides receptor 86C): listed by FlyPhoneDB, FlyPhoneDB2; other; high rank; annotation
2. TkR99D (Tachykinin-like peptides receptor 99D): listed by FlyPhoneDB, FlyPhoneDB2; other; high rank; annotation